Type: synthetic organic

Targets:
- GluA1 [GRIA1] (allosteric modulator, positive, non-selective; human)
- GluA2 [GRIA2] (allosteric modulator, positive, non-selective; human)
- GluA3 [GRIA3] (allosteric modulator, positive, non-selective; human)
- GluA4 [GRIA4] (allosteric modulator, positive, non-selective; human)

Ligand: LY503430